# cAD1
KEGG compound C21228

[Properties]
* Sequence: Leu Phe Ser Leu Val Leu Ala Gly
* Type: Peptide
* Organism: Enterococcus faecalis [EFN:DENG_03145]

[Pathways]
* Quorum sensing (map02024)

[Cross-references]
* PubChem: 316933509
